FADD
Type: protein
Organism: Homo sapiens
Identifier: Q13158
Protein name: FAS-associated death domain protein

Curated causal relations that act on it:
FAS (Tumor necrosis factor receptor superfamily member 6) up-regulates the activity of FADD by binding.
  Evidence (PMID 21959933; Homo sapiens): Aggregation-induced conformational changes in fas lead to the formation of the death-inducing signalling complex (disc) which involves recruitment of the adaptor protein fadd/mort1 through a homotypic interaction of death domains, present in both the intracellular region of fas and the c-terminus of fadd.

TNFRSF10A (Tumor necrosis factor receptor superfamily member 10A) up-regulates FADD by binding.
  Evidence (PMID 14585074; Homo sapiens): Fadd binds to ligated trailr1 or trail-r2

TNFRSF10B (Tumor necrosis factor receptor superfamily member 10B) up-regulates FADD by binding.
  Evidence (PMID 14585074; Homo sapiens): Fadd binds to ligated trailr1 or trail-r2

TRADD (Tumor necrosis factor receptor type 1-associated DEATH domain protein) up-regulates the activity of FADD by binding.
  Evidence (PMID 8565075; Homo sapiens, HEK-293 cell): The strong interaction between tradd and fadd occurs via their death domains.
  Evidence (PMID 18545270; Homo sapiens): Tradd recruits fadd

AURKA (Aurora kinase A) up-regulates FADD by phosphorylation at Ser203 (MSWNSDAsTSEAS).
  Evidence (PMID 21978935; Homo sapiens): Here, we report that aur-a phosphorylates s203 of the fas associated with death domain protein (fadd)phosphorylation of s203 by aur-a serves to prime fadd for plk1-mediated phosphorylation at s194

RUNX3 (Runt-related transcription factor 3) increases the expression of FADD by transcriptional regulation (indirect).
  Evidence (PMID 17956589; Homo sapiens, MKN-1 cell): Comprehensive analysis using a cDNA microarray showed that RUNX3 upregulated 17 apoptosis-related genes (including FADD, TRAF6, caspase-2, ING1, ING4, Calpain 10, and DNase1) and downregulated 135 apoptosis-related genes (including FLIP, PEA15, TXN2, HSPD1, IKK, and TIAL1) in MKN-1 cells.

DUSP26 (Dual specificity protein phosphatase 26) down-regulates the activity of FADD by dephosphorylation at Ser194 (QNRSGAMsPMSWNSD).
  Evidence (PMID 24548998; Homo sapiens): This multi-functionality of fadd may depend primarily on its subcellular location. Fadd shuttles between the cytosol and the nucleus and this signal is unclear;however, fadd trafficking requires phosphorylation of the protein on ser194dusp26 suppresses cell proliferation by fadd dephosphorylation

CSNK1A1 (Casein kinase I isoform alpha) down-regulates the activity of FADD by phosphorylation at Ser194 (QNRSGAMsPMSWNSD).
  Evidence (PMID 16061179; Homo sapiens): FADD is essential for death receptor (DR)-induced apoptosis. Phosphorylation of FADD at serine 194 by CKIalpha regulates its nonapoptotic activities

HIPK3 (Homeodomain-interacting protein kinase 3) down-regulates the activity of FADD by phosphorylation at Ser194 (QNRSGAMsPMSWNSD).
  Evidence (PMID 11034606; in vitro): FIST/HIPK3 causes FADD phosphorylation, thereby promoting FIST/HIPK3-FADD-Fas interaction. Phosphorylation occurs on Ser194 close to the COOH terminus of human FADD  Fas ligand-induced activation of Jun NH(2)-terminal kinase is impaired by overexpressed active FIST/HIPK3

MAP2K7 (Dual specificity mitogen-activated protein kinase kinase 7) down-regulates the activity of FADD by phosphorylation at Ser194 (QNRSGAMsPMSWNSD).
  Evidence (PMID 15001534; Homo sapiens): The results clearly show that fadd phosphorylation at ser194 affects functions both upstream and downstream of the mekk1/mkk7/jnk1 pathway and is closely associated with chemosensitivity in prostate cancer cells

MAP3K1 (Mitogen-activated protein kinase kinase kinase 1) down-regulates the activity of FADD by phosphorylation at Ser194 (QNRSGAMsPMSWNSD).
  Evidence (PMID 15001534; Homo sapiens): The results clearly show that fadd phosphorylation at ser194 affects functions both upstream and downstream of the mekk1/mkk7/jnk1 pathway and is closely associated with chemosensitivity in prostate cancer cells

PLK1 (Serine/threonine-protein kinase PLK1) down-regulates the activity of FADD by phosphorylation at Ser194 (QNRSGAMsPMSWNSD).
  Evidence (PMID 20890306; Homo sapiens): Fas-associated death domain-containing protein (FADD) was first identified as an adapter molecule involved in formation of a death-inducing signaling complex upon Fas stimulation  Plk1 phosphorylates fadd at ser-194 in response to treatment with taxol Phosphorylation by polo-like kinase 1 induces the tumor-suppressing activity of FADD